Text mining of the figure suggests these Homo sapiens genes: LDHA, HMGB1, IL1B, TLR4, TIRAP, TRAF6, MYD88, RELA, EGR1, ELK1, STAT3, DUSP1

Caption: Diagram of signalling pathways activated in response to the proinflammatory ligands that induce receptor signalling through the MAPK Cascade in KC. Red diamonds () depict proteins that may be impacted through FAWT‐induced expression of targeting MiRNAs. Activated signalling proteins and end products of MSK1 activation IL1B and HMGB1, Blue (), were significantly depressed following FAWT suggested up‐stream and down‐stream signalling through MSK1, a major regulatory hub controlling proinflammatory gene expression through transcription factor activation, may contribute to improved wound healing
Paper: Folinic Acid Improves Healing of Diabetic Foot Ulcers. Glenn D. Hoke, et al. Wound Repair Regen. 2026 Mar 07;34(2). PMC12967698, F7
Pathway figure: Diagram of signalling pathways activated in response to the proinflammatory ligands that induce receptor signalling through the MAPK Cascade in KC
